MNXR177915: RXN66-21.c

Reaction: 4alpha-formyl-5alpha-cholest-8-en-3beta-ol (MNXM1103809) + NAD(P) (MNXM137) + 2 H2O (WATER) = NAD(P)H (MNXM162231) + 4alpha-hydroxymethyl-5alpha-cholest-8-en-3beta-ol (MNXM726097) + O2 (MNXM735438)
Not balanced or not checked.
Compounds:
- 4alpha-formyl-5alpha-cholest-8-en-3beta-ol (MNXM1103809; chebi:87054), C28H46O2, charge 0, SMILES CC(C)CCC[C@@H](C)[C@H]1CC[C@H]2C3=C(CC[C@]12C)[C@@]1(C)CC[C@H](O)[C@@H](C=O)[C@@H]1CC3
- NAD(P) (MNXM137; metacycM:NAD-P-OR-NOP), C21H25N7O14P2*, charge -1, SMILES [*]O[C@@H]1[C@H](O)[C@@H](COP(=O)([O-])OP(=O)([O-])OC[C@H]2O[C@@H]([N+]3=CC=CC(C(N)=O)=C3)[C@H](O)[C@@H]2O)O[C@H]1N1C=NC2=C(N)N=CN=C21
- H2O (WATER; mnx:WATER), H2O, charge 0, SMILES [H]O[H]
- NAD(P)H (MNXM162231; metacycM:NADH-P-OR-NOP), C21H26N7O14P2*, charge -2, SMILES [*]O[C@@H]1[C@H](O)[C@@H](COP(=O)([O-])OP(=O)([O-])OC[C@H]2O[C@@H](N3C=CCC(C(N)=O)=C3)[C@H](O)[C@@H]2O)O[C@H]1N1C=NC2=C1N=CN=C2N
- 4alpha-hydroxymethyl-5alpha-cholest-8-en-3beta-ol (MNXM726097; chebi:87053), C28H48O2, charge 0, SMILES CC(C)CCC[C@@H](C)[C@H]1CC[C@H]2C3=C(CC[C@]12C)[C@@]1(C)CC[C@H](O)[C@@H](CO)[C@@H]1CC3
- O2 (MNXM735438; chebi:15379), O2, charge 0, SMILES O=O
EC numbers: 1.14.13.72 (Transferred entry: 1.14.18.9)

The same reaction in each source database:
- ModelSEED rxn26859 (RXN66-21.c): O2 + H+ + 4alpha-hydroxymethyl-5alpha-cholesta-8-en-3beta-ol + NADH-P-OR-NOP = 2 H2O + 4alpha-formyl-5alpha-cholesta-8-en-3beta-ol + NAD-P-OR-NOP
- ModelSEED rxn26862 (RXN66-21.e): O2 + H+ + 4alpha-hydroxymethyl-5alpha-cholesta-8-en-3beta-ol + NADH-P-OR-NOP = 2 H2O + 4alpha-formyl-5alpha-cholesta-8-en-3beta-ol + NAD-P-OR-NOP
- ModelSEED rxn26865 (RXN66-21.r): O2 + H+ + 4alpha-hydroxymethyl-5alpha-cholesta-8-en-3beta-ol + NADH-P-OR-NOP = 2 H2O + 4alpha-formyl-5alpha-cholesta-8-en-3beta-ol + NAD-P-OR-NOP
